Pathway figure: CEMIP promotes extracellular matrix‐detached prostate cancer cell survival by inhibiting ferroptosis
Paper: CEMIP promotes extracellular matrix‐detached prostate cancer cell survival by inhibiting ferroptosis. Bing Liu, et al. Cancer Sci. 2022 Jun;113(6):2056-2070. PMC9207355, F7
Automatic matches of the figure's words to Homo sapiens gene names (unchecked): CEMIP, KEAP1, ITPR3, SLC7A11
Automatic matches of the figure's words to Mus musculus gene names (unchecked): Cemip, Keap1, Itpr3, Slc7a11

Caption: A scheme for cell migration‐inducing protein (CEMIP)‐mediated ITPR3/CaMKII/NRF2/SLC7A11 pathway inhibits ferroptosis in detachment‐resistant prostate cancer cells. CEMIP interacted with ITPR3 and promoted Ca2+ leakage from the endoplasmic reticulum and thereby activated CaMKII. Activated CaMKII (p‐CaMKII) further promoted the phosphorylation of NRF2, which led to NRF2 dissociated with KEAP1 and translocated from cytoplasm to nucleus. NRF2 facilitated SLC7A11 transcription and led to an increase in GSH levels, thereby inhibits ferroptosis
